An enzyme class
Reactions measured:
- H2O + 2 2,6-Dichloroindophenol + 1,1-Dimethoxydecane <-> Unknown + 2 Reduced 2,6-dichlorophenolindophenol
- H2O + Benzaldehyde + 2 2,6-Dichloroindophenol <-> Benzoate + 2 Reduced 2,6-dichlorophenolindophenol
- H2O + 2 2,6-Dichloroindophenol + 1-Octanal <-> Octanoate + 2 Reduced 2,6-dichlorophenolindophenol

EC 1.2.99.7, aldehyde dehydrogenase (FAD-independent) (SABIO-RK enzyme)
Other names: aldehyde:acceptor oxidoreductase (FAD-independent); aldehyde oxidase; aldehyde oxidoreductase; Mop; AORDd
Class: Oxidoreductases > Acting on the aldehyde or oxo group of donors > With other acceptors